Pathway figure: Tumor-promoting effect of MG
Paper: Dual roles of methylglyoxal in cancer. Zongao Wang, et al. Front Oncol. 2025;15(NA). PMC12061732, F2
Candidate Homo sapiens genes, from OCR of the figure and alias matching: AGER, MOK, IL1B, TNF, MAPK1, MAPK3, MAPK11, MAPK12, MAPK13, MAPK14, MAPK8, MAPK9, MAPK10, PIK3CA, PIK3CB, PIK3CD, PIK3CG, PIK3R3, PIK3R4, PIK3R5, PIK3R6, PIK3R1, PIK3R2, DECR1, BCL2, CHMP2A, JAK1, JAK2, JAK3, TYK2, AKT1, AKT2, AKT3, EPHB2, YAP1, SOAT1, STAT1, STAT2, STAT3, STAT4, STAT6, STAT5A, STAT5B, NFKB1

Caption: The tumor-promoting effect of MG. MG promotes oxidative stress and chronic inflammation by activating the AGE-RAGE signaling pathway or directly modifying signaling molecules, thereby creating a microenvironment conducive to cancer development, influencing cell proliferation and apoptosis, and facilitating cancer progression
